DNAI2: pathway-derived functional interactions
Reactome functional interaction network. Organism: Homo sapiens.

- DNAI2 is functionally linked, without direction, to [same complex] DCTN1, HAP1, HTT, TUBB, TUBB1, TUBB2A, TUBB2B, TUBB3, TUBB4A, TUBB4B, TUBB6, TUBB8.